Organisms with evidence: not recorded in this copy
Source: MetaCyc

Steps:
1. methylarsonite + H+ [out] => methylarsonite [out] + H+
   enzyme: methylarsonite export, gene not recorded

Pathway name: methylarsonous acid detoxification I

Identifier: PWY-8267
Synonyms: MMAIII detoxification; monomethylarsonous acid detoxification; methylarsonite detoxification
Pathway class: Methylarsonous Acid Detoxification
Expected taxonomic range: Bacteria
